Target: DNAH1
Organism: Homo sapiens
Identifier: Q9P2D7
Protein name: Dynein axonemal heavy chain 1

Regulation collected from pathway and interaction resources:
- Binding partners, no direction known: APP [InnateDB, SPIKE; PMID 16049941, 17145710]

Intercellular roles and location: ecm, intracellular